4-hydroxy-indole-3-carbonyl nitrile (cpd38166) in ModelSEED biochemistry

formula C10H6N2O2, charge 0; SMILES N#CC(=O)c1c[nH]c2cccc(O)c12; InChIKey KVUDODPZCDAFRS-UHFFFAOYSA-N

Synonyms: 2-(4-hydroxy-1H-indol-3-yl)-2-keto-acetonitrile; 2-(4-hydroxy-1H-indol-3-yl)-2-oxoacetonitrile; 4-OH-ICN; 4-hydroxy-1H-indole-3-carbonyl cyanide; 4-hydroxy-alpha-oxo-1H-indole-3-acetonitrile; 4-hydroxyindole-3-carbonyl nitrile

MetaCyc CPD-21649; ChEBI 142138

Formed in:
- O2 + indole-3-carbonyl nitrile + reduced [NADPH--hemoprotein reductase] <=> H2O + H+ + 4-hydroxy-indole-3-carbonyl nitrile + oxidized [NADPH--hemoprotein reductase] (rxn54363)
- O2 + Reduced flavin + indole-3-carbonyl nitrile <=> H2O + H+ + Flavin + 4-hydroxy-indole-3-carbonyl nitrile (rxn58163)